Pathway figure: In Silico Approach in the Evaluation of Pro-Inflammatory Potential of Polycyclic Aromatic Hydrocarbons and Volatile Organic Compounds through Binding Affinity to the Human Toll-Like Receptor 4
Paper: In Silico Approach in the Evaluation of Pro-Inflammatory Potential of Polycyclic Aromatic Hydrocarbons and Volatile Organic Compounds through Binding Affinity to the Human Toll-Like Receptor 4. Marie Beatriz Cabral, et al. Int J Environ Res Public Health. 2022 Jul;19(14):8360. PMC9318662, F1
Possible Homo sapiens genes, matched automatically to the figure's text: CD14, TLR4, TIRAP, MYD88

Caption: Plausible mechanism for TLR4 signaling pathway activation by LPS, PAHs, and VOCs.
